Organism: Clostridium beijerinckii (strain ATCC 51743 / NCIMB 8052) (Clostridium acetobutylicum)

Sub-pathway: riboflavin from 2-hydroxy-3-oxobutyl phosphate and 5-amino-6-(D-ribitylamino)uracil
Step 1 of 2: 6,7-dimethyl-8-ribityllumazine synthase, gene ribH (Cbei_1227), UniProt A6LSS9, EC 2.5.1.78
  (2S)-2-hydroxy-3-oxobutyl phosphate + 5-amino-6-(D-ribitylamino)uracil = 6,7-dimethyl-8-(1-D-ribityl)lumazine + phosphate + 2 H2O + H(+) [RHEA:26152]
  Function: Catalyzes the formation of 6,7-dimethyl-8-ribityllumazine by condensation of 5-amino-6-(D-ribitylamino)uracil with 3,4-dihydroxy-2-butanone 4-phosphate. This is the penultimate step in the biosynthesis of riboflavin.
  Evidence for the pathway: by sequence model

Pathway: riboflavin biosynthesis (cofactor biosynthesis) in Clostridium beijerinckii (strain ATCC 51743 / NCIMB 8052) (Clostridium acetobutylicum).
